Cofactor and Prosthetic Group Biosynthesis in Escherichia coli 55989 (part 2 of 2)
Subsystem of iEC55989_1330, a genome-scale metabolic model of Escherichia coli 55989. It holds 228 reactions and 180 genes.

112. O-Phospho-4-hydroxy-L-threonine:2-oxoglutarate aminotransferase (OHPBAT), EC 2.6.1.52
   L-Glutamate + 2-Oxo-3-hydroxy-4-phosphobutanoate <-> 2-Oxoglutarate + O-Phospho-4-hydroxy-L-threonine  (cytosol)
   Genes: serC
   Rhea 16576, 16575; KEGG R05085; MetaNetX MNXR102169

113. 2-succinyl-5-enolpyruvyl-6-hydroxy-3-cyclohexene-1-carboxylate synthase (SEPHCHCS), EC 2.2.1.9
   2-Oxoglutarate + H+ + Isochorismate -> 2-succinyl-5-enolpyruvyl-6-hydroxy-3-cyclohexene-1-carboxylate + CO2  (cytosol)
   Genes: menD
   Rhea 25593, 25596; KEGG R08165; MetaNetX MNXR104329

114. 2-succinyl-6-hydroxy-2,4-cyclohexadiene 1-carboxylate synthase (SHCHCS3), EC 4.2.99.20
   2-succinyl-5-enolpyruvyl-6-hydroxy-3-cyclohexene-1-carboxylate -> 2-Succinyl-6-hydroxy-2,4-cyclohexadiene-1-carboxylate + Pyruvate  (cytosol)
   Genes: yfbB
   Rhea 25598, 25600; KEGG R08166; MetaNetX MNXR111742

115. O-succinylbenzoate-CoA synthase (SUCBZS), EC 4.2.1.113
   2-Succinyl-6-hydroxy-2,4-cyclohexadiene-1-carboxylate -> H2O + O-Succinylbenzoate  (cytosol)
   Genes: menC
   Rhea 10196, 10199; KEGG R04031; MetaNetX MNXR108605

116. O-succinylbenzoate-CoA ligase (SUCBZL), EC 6.2.1.26
   ATP + CoA + O-Succinylbenzoate -> AMP + Diphosphate + O-Succinylbenzoyl-CoA  (cytosol)
   Genes: menE
   Rhea 17012, 17011; KEGG R04030; MetaNetX MNXR104612

117. 1,4-dihydroxy-2-napthoyl-CoA synthase (DHNCOAS)
   H+ + O-Succinylbenzoyl-CoA -> 1,4-dihydroxy-2-napthoyl-CoA + H2O  (cytosol)
   Genes: menB
   MetaNetX MNXR97412

118. 1,4-dihydroxy-2-napthoyl-CoA thioesterase (DHNCOAT)
   1,4-dihydroxy-2-napthoyl-CoA + H2O -> CoA + 1,4-Dihydroxy-2-naphthoate + H+  (cytosol)
   Genes: ybgC
   MetaNetX MNXR97413

119. Naphthoate synthase (NPHS), EC 4.1.3.36
   O-Succinylbenzoyl-CoA -> CoA + 1,4-Dihydroxy-2-naphthoate  (cytosol)
   Genes: menB
   Rhea 15526, 15528; KEGG R04150; MetaNetX MNXR102012

120. 4-Hydroxy-L-threonine synthase (4HTHRS), EC 4.2.3.1
   H2O + O-Phospho-4-hydroxy-L-threonine -> 4-Hydroxy-L-threonine + Phosphate  (cytosol)
   Genes: thrC
   Rhea 30659, 30662; KEGG R05086; MetaNetX MNXR95024

121. 4-Hydroxy-L-threonine kinase (4HTHRK), EC 2.7.1
   4-Hydroxy-L-threonine + ATP -> ADP + H+ + O-Phospho-4-hydroxy-L-threonine  (cytosol)
   Genes: thrB
   Rhea 28788, 28790; MetaNetX MNXR95023

122. Acyl-carrier protein synthase (ACPS1), EC 2.7.8.7
   Apoprotein + CoA -> Acyl carrier protein + H+ + Adenosine 3',5'-bisphosphate  (cytosol)
   Genes: acpT or acpS
   MetaNetX MNXR95403

123. 4-amino-2-methyl-5-phosphomethylpyrimidine synthetase (AMPMS2)
   5-amino-1-(5-phospho-D-ribosyl)imidazole + H2O + NAD+ -> 4-Amino-2-methyl-5-phosphomethylpyrimidine + 2 Formate + 3 H+ + NADH  (cytosol)
   Genes: thiC
   MetaNetX MNXR142626

124. Phosphomethylpyrimidine kinase (PMPK), EC 2.7.4.7
   4-Amino-2-methyl-5-phosphomethylpyrimidine + ATP -> 2-Methyl-4-amino-5-hydroxymethylpyrimidine diphosphate + ADP  (cytosol)
   Genes: thiD
   MetaNetX MNXR143305

125. 2-Methyl-4-amino-5-hydroxymethylpyrimidine diphosphatase (2MAHMP)
   2-Methyl-4-amino-5-hydroxymethylpyrimidine diphosphate + H2O -> 4-Amino-2-methyl-5-phosphomethylpyrimidine + H+ + Phosphate  (cytosol)
   Genes: cof or ymfB
   MetaNetX MNXR142616

126. L-aspartate oxidase (ASPO3)
   L-Aspartate + Ubiquinone-8 -> H+ + Iminoaspartate + Ubiquinol-8  (cytosol)
   Genes: nadB
   Rhea 28685, 28686; MetaNetX MNXR96091

127. Quinolinate synthase (QULNS), EC 2.5.1.72
   Dihydroxyacetone phosphate + Iminoaspartate -> 2 H2O + Phosphate + Quinolinate  (cytosol)
   Genes: nadA
   Rhea 25889, 25891; KEGG R04292; MetaNetX MNXR103400

128. Nicotinate-nucleotide diphosphorylase (carboxylating) (NNDPR), EC 2.4.2.19
   2 H+ + 5-Phospho-alpha-D-ribose 1-diphosphate + Quinolinate -> CO2 + Nicotinate D-ribonucleotide + Diphosphate  (cytosol)
   Genes: nadC
   Rhea 12735, 12733; KEGG R03348; MetaNetX MNXR101980

129. Nicotinate-nucleotide dimethylbenzimidazole phosphoribosyltransferase (NNDMBRT), EC 2.4.2.21
   5,6-Dimethylbenzimidazole + Nicotinate D-ribonucleotide -> N1-(5-Phospho-alpha-D-ribosyl)-5,6-dimethylbenzimidazole + H+ + Nicotinate  (cytosol)
   Genes: cobT
   Rhea 11196, 11197; KEGG R04148; MetaNetX MNXR101979

130. Alpha-ribazole 5-phosphate phosphatase (RZ5PP), EC 3.1.3.73
   N1-(5-Phospho-alpha-D-ribosyl)-5,6-dimethylbenzimidazole + H2O -> Phosphate + N1-(alpha-D-ribosyl)-5,6-dimethylbenzimidazole  (cytosol)
   Genes: phpB
   Rhea 24457, 24456; KEGG R04594; MetaNetX MNXR104116

131. Adenosylcobalamin 5'-phosphate synthase (ADOCBLS), EC 2.7.8.26
   Adenosine-GDP-cobinamide + N1-(alpha-D-ribosyl)-5,6-dimethylbenzimidazole -> Adenosylcobalamin + GMP + H+  (cytosol)
   Genes: cobS
   KEGG R05223; MetaNetX MNXR95469

132. Cob(I)alamin adenosyltransferase (CBLAT), EC 2.5.1.17
   ATP + Cob(I)alamin + H+ <-> Adenosylcobalamin + Inorganic triphosphate  (cytosol)
   Genes: btuR
   KEGG R01492; MetaNetX MNXR96476

133. Cobinamide adenyltransferase (CBIAT), EC 2.5.1.17
   ATP + Cobinamide + H+ <-> Adenosyl cobinamide + Inorganic triphosphate  (cytosol)
   Genes: btuR
   MetaNetX MNXR96465

134. Adenosyl cobinamide kinase (ADOCBIK), EC 2.7.1.156
   Adenosyl cobinamide + ATP -> Adenosyl cobinamide phosphate + ADP + H+  (cytosol)
   Genes: cobU
   KEGG R05221; MetaNetX MNXR95465

135. Adenosyl cobinamide phosphate guanyltransferase (ACBIPGT), EC 2.7.7.62
   Adenosyl cobinamide phosphate + GTP + H+ -> Adenosine-GDP-cobinamide + Diphosphate  (cytosol)
   Genes: cobU
   Rhea 22712, 22715; KEGG R05222; MetaNetX MNXR95216

136. Adenosylcobalamin phosphate synthase (ADOCBLPS)
   N1-(5-Phospho-alpha-D-ribosyl)-5,6-dimethylbenzimidazole + Adenosine-GDP-cobinamide -> Adenosylcobalamin-phosphate + GMP + H+  (cytosol)
   Genes: cobS
   MetaNetX MNXR95468

137. Adenosylcobalamin phosphate phosphatase (ADOCBLPP)
   Adenosylcobalamin-phosphate [cytosol] + H2O [periplasm] -> Adenosylcobalamin [cytosol] + Phosphate [periplasm]
   Genes: phpB
   MetaNetX MNXR95467

138. Nicotinic acid mononucleotide pyrophosphorylase (NAMNPP), EC 6.3.4.21
   ATP + H2O + Nicotinate + 5-Phospho-alpha-D-ribose 1-diphosphate -> ADP + Nicotinate D-ribonucleotide + Phosphate + Diphosphate  (cytosol)
   Genes: pncB
   Rhea 36164, 36163; KEGG R01724; MetaNetX MNXR101909

139. L-aspartate oxidase (ASPO4)
   L-Aspartate + Menaquinone 8 -> H+ + Iminoaspartate + Menaquinol 8  (cytosol)
   Genes: nadB
   Rhea 29192, 29193; MetaNetX MNXR96092

140. Aspartate 1-decarboxylase (ASP1DC), EC 4.1.1.15, 4.1.1.11
   L-Aspartate + H+ -> Beta-Alanine + CO2  (cytosol)
   Genes: panD
   Rhea 19500, 19499; KEGG R00489; MetaNetX MNXR96077

141. Pantothenate synthase (PANTS), EC 6.3.2.1
   Beta-Alanine + ATP + (R)-Pantoate -> AMP + H+ + (R)-Pantothenate + Diphosphate  (cytosol)
   Genes: panC
   Rhea 10914, 10913; KEGG R02473; MetaNetX MNXR102345

142. Pantothenate kinase (PNTK), EC 2.7.1.33
   ATP + (R)-Pantothenate -> D-4'-Phosphopantothenate + ADP + H+  (cytosol)
   Genes: coaA
   Rhea 16376, 16375; KEGG R03018; MetaNetX MNXR103050

143. Phosphopantothenate-cysteine ligase (PPNCL2), EC 6.3.2.5
   D-4'-Phosphopantothenate + CTP + L-Cysteine -> N-((R)-4-Phosphopantothenoyl)-L-cysteine + CMP + H+ + Diphosphate  (cytosol)
   Genes: dfp
   Rhea 19399, 19400; KEGG R04231; MetaNetX MNXR103119

144. Phosphopantothenoylcysteine decarboxylase (PPCDC), EC 4.1.1.36
   N-((R)-4-Phosphopantothenoyl)-L-cysteine + H+ -> CO2 + Pantetheine 4'-phosphate  (cytosol)
   Genes: dfp
   Rhea 16793, 16796; KEGG R03269; MetaNetX MNXR103098

145. Pantetheine-phosphate adenylyltransferase (PTPATi), EC 2.7.7.3
   ATP + H+ + Pantetheine 4'-phosphate -> Dephospho-CoA + Diphosphate  (cytosol)
   Genes: coaD
   Rhea 19803, 19802; KEGG R03035; MetaNetX MNXR95892

146. Triphosphoribosyl-dephospho-CoA synthase (TPRDCOAS), EC 2.4.2.52
   ATP + Dephospho-CoA -> 2'-(5''-triphosphoribosyl)-3'-dephospho-CoA + Adenine  (cytosol)
   Genes: citG
   Rhea 15119, 15117; KEGG R09675; MetaNetX MNXR104920

147. Dephospho-CoA kinase (DPCOAK), EC 2.7.1.24
   ATP + Dephospho-CoA -> ADP + CoA + H+  (cytosol)
   Genes: coaE
   Rhea 18248, 18245; KEGG R00130; MetaNetX MNXR97762

148. L-aspartate oxidase (ASPO5), EC 1.5.99
   L-Aspartate + Fumarate -> H+ + Iminoaspartate + Succinate  (cytosol)
   Genes: nadB
   Rhea 30043, 30045; MetaNetX MNXR96093

149. L-aspartate oxidase (ASPO6), EC 1.4.3.16
   L-Aspartate + O2 -> Hydrogen peroxide + H+ + Iminoaspartate  (cytosol)
   Genes: nadB
   Rhea 25879, 25878; KEGG R00481; MetaNetX MNXR96094

150. Chorismate pyruvate lyase (CHRPL), EC 4.1.3.40
   Chorismate -> 4-Hydroxybenzoate + Pyruvate  (cytosol)
   Genes: ubiC
   Rhea 16508, 16505; KEGG R01302; MetaNetX MNXR96711

151. Cyclic pyranopterin monophosphate synthase (CPMPS), EC 4.1.99.18
   GTP + H2O -> Cyclic pyranopterin monophosphate + Diphosphate  (cytosol)
   Genes: moaA and moaC
   MetaNetX MNXR142714

152. 3,4-Dihydroxy-2-butanone-4-phosphate synthase (DB4PS), EC 4.1.99.12
   D-Ribulose 5-phosphate -> 3,4-dihydroxy-2-butanone 4-phosphate + Formate + H+  (cytosol)
   Genes: ribB
   KEGG R07281; MetaNetX MNXR97178

153. Riboflavin synthase (RBFSa), EC 2.5.1.9, 2.5.1.78
   4-(1-D-Ribitylamino)-5-aminouracil + 3,4-dihydroxy-2-butanone 4-phosphate -> 6,7-Dimethyl-8-(1-D-ribityl)lumazine + 2 H2O + Phosphate  (cytosol)
   Genes: ribC
   KEGG R04457; MetaNetX MNXR97501

154. Riboflavin synthase (RBFSb), EC 2.5.1.9
   2 6,7-Dimethyl-8-(1-D-ribityl)lumazine -> 4-(1-D-Ribitylamino)-5-aminouracil + Riboflavin  (cytosol)
   Genes: ribE
   Rhea 20773, 20774; KEGG R00066; MetaNetX MNXR103430

155. Riboflavin kinase (RBFK), EC 2.7.1.26
   ATP + Riboflavin -> ADP + FMN + H+  (cytosol)
   Genes: ribF
   Rhea 14360, 14359; KEGG R00549; MetaNetX MNXR103429

156. FMN adenylyltransferase (FMNAT), EC 2.7.7.2
   ATP + FMN + H+ -> FAD + Diphosphate  (cytosol)
   Genes: ribF
   Rhea 17239, 17240; KEGG R00161; MetaNetX MNXR95501

157. FMN reductase (FMNRx), EC 1.5.1.41, 1.5.1.42, 1.5.1.36, 1.5.1.39, 1.5.1.-
   FMN + H+ + NADH -> Reduced FMN + NAD+  (cytosol)
   Genes: ssuE or fre
   Rhea 21620, 21622; KEGG R05705; MetaNetX MNXR99607

158. FMN reductase (FMNRx2), EC 1.5.1.38, 1.5.1.39, 1.5.1.-
   FMN + H+ + NADPH -> Reduced FMN + NADP+  (cytosol)
   Genes: fre or ssuE or (cysI and cysJ)
   Rhea 21625, 50759; KEGG R05706; MetaNetX MNXR99597

159. Flavin reductase (FLVR), EC 1.5.1.41, 1.5.1.30
   H+ + NADPH + Riboflavin -> NADP+ + Reduced riboflavin  (cytosol)
   Genes: fre or (cysI and cysJ)
   Rhea 19378, 19379; KEGG R05707; MetaNetX MNXR99601

160. Flavin reductase (NAD) (FLVRx), EC 1.5.1.41, 1.5.1.36
   H+ + NADH + Riboflavin -> NAD+ + Reduced riboflavin  (cytosol)
   Genes: fre
   Rhea 31458, 31457; KEGG R09750; MetaNetX MNXR99602

161. 2,3-dihydroxybenzoylserine hydrolase (DHBSH)
   2,3-dihydroxybenzoylserine + H2O -> 2,3-Dihydroxybenzoate + L-Serine  (cytosol)
   MetaNetX MNXR97370

162. 2,3-dihydro-2,3-dihydroxybenzoate dehydrogenase (DHBD), EC 1.3.1.28
   2,3-Dihydro-2,3-dihydroxybenzoate + NAD+ <-> 2,3-Dihydroxybenzoate + H+ + NADH  (cytosol)
   Genes: entA
   Rhea 23826, 23827; KEGG R01505; MetaNetX MNXR97368

163. 2,3-dihydroxybenzoate adenylate synthase (DHBS), EC 2.7.7.58
   2,3-Dihydroxybenzoate + ATP + H+ -> (2,3-Dihydroxybenzoyl)adenylate + Diphosphate  (cytosol)
   Genes: entE
   Rhea 20231, 20229; KEGG R01504; MetaNetX MNXR97369

164. Enterochelin synthase (ENTCS)
   3 (2,3-Dihydroxybenzoyl)adenylate + 3 L-seryl-AMP -> 6 AMP + Enterochelin + 9 H+  (cytosol)
   Genes: entD
   Rhea 28566, 28569; MetaNetX MNXR97933

165. (L-seryl)adenylate synthase (SERASr)
   ATP + H+ + L-Serine <-> Diphosphate + L-seryl-AMP  (cytosol)
   Genes: entF
   Rhea 28571, 28573; MetaNetX MNXR104332

166. Erythrose 4-phosphate dehydrogenase (E4PD), EC 1.2.1.72
   D-Erythrose 4-phosphate + H2O + NAD+ <-> 4-Phospho-D-erythronate + 2 H+ + NADH  (cytosol)
   Genes: epd or gapA
   Rhea 12058, 12057; KEGG R01825; MetaNetX MNXR97842

167. Erythronate 4-phosphate (4per) dehydrogenase (PERD), EC 1.1.1.290
   4-Phospho-D-erythronate + NAD+ <-> H+ + NADH + 2-Oxo-3-hydroxy-4-phosphobutanoate  (cytosol)
   Genes: pdxB
   Rhea 18831, 18830; KEGG R04210; MetaNetX MNXR102495

168. 1-Deoxy-D-xylulose kinase (DXYLK), EC 2.7.1
   ATP + 1-deoxy-D-xylulose -> ADP + 1-deoxy-D-xylulose 5-phosphate + H+  (cytosol)
   Genes: xylB
   Rhea 27991, 27990; MetaNetX MNXR97832

169. FAD reductase (FADRx), EC 1.5.1.37, 1.5.1.36, 1.5.1.45
   FAD + H+ + NADH -> FADH2 + NAD+  (cytosol)
   Genes: fre
   Rhea 30150, 30149; KEGG R09748; MetaNetX MNXR99215

170. FAD reductase (FADRx2), EC 1.5.1.45, 1.5.1.30
   FAD + H+ + NADPH -> FADH2 + NADP+  (cytosol)
   Genes: cysI and cysJ
   Rhea 30154, 30151; KEGG R09520; MetaNetX MNXR99216

171. GDP diphosphokinase (GDPDPK), EC 2.7.6.5
   ATP + GDP -> AMP + H+ + Guanosine 3',5'-bis(diphosphate)  (cytosol)
   Genes: relA or spoT
   Rhea 28098, 28101; MetaNetX MNXR100088

172. Guanosine-3',5'-bis(diphosphate) 3'-diphosphatase (PPGPPDP), EC 3.1.7.2
   H2O + Guanosine 3',5'-bis(diphosphate) -> GDP + Diphosphate  (cytosol)
   Genes: spoT
   Rhea 14254, 14255; KEGG R00336; MetaNetX MNXR103109

173. Glutathione hydralase (periplasmic) (GTHRDHpp), EC 3.4.19.13
   Reduced glutathione + H2O -> Cys Gly + L-Glutamate  (periplasm)
   Genes: ggt
   Rhea 28809, 28808; KEGG R00494; MetaNetX MNXR100136

174. GTP cyclohydrolase I (GTPCI), EC 3.5.4.16
   GTP + H2O -> 2-Amino-4-hydroxy-6-(erythro-1,2,3-trihydroxypropyl)dihydropteridine triphosphate + Formate + H+  (cytosol)
   Genes: folE
   Rhea 17476, 17473; KEGG R00424; MetaNetX MNXR100453

175. 6-carboxy-5,6,7,8-tetrahydropterin synthase (CPH4S), EC 4.1.2.50
   2-Amino-4-hydroxy-6-(erythro-1,2,3-trihydroxypropyl)dihydropteridine triphosphate + H2O -> Acetaldehyde + 6-carboxy-5,6,7,8-tetrahydropterin + H+ + Inorganic triphosphate  (cytosol)
   Genes: ygcM
   Rhea 27969, 27968; KEGG R09959; MetaNetX MNXR95095

176. 7-deaza-7-carboxyguanine synthase (CDGS), EC 4.3.99.3
   6-carboxy-5,6,7,8-tetrahydropterin + H+ -> 7-deaza-7-carboxyguanine + Ammonium  (cytosol)
   Rhea 27974, 27976; KEGG R10002; MetaNetX MNXR96522

177. 7-cyano-7-carbaguanine synthase (CCGS), EC 6.3.4.20
   ATP + 7-deaza-7-carboxyguanine + Ammonium -> ADP + H2O + H+ + Phosphate + 7-cyano-7-carbaguanine  (cytosol)
   Genes: queC
   Rhea 27985, 27984; KEGG R09978; MetaNetX MNXR96492

178. 7-cyano-7-deazaguanine reductase (CDGR), EC 1.7.1.13
   3 H+ + 2 NADPH + 7-cyano-7-carbaguanine -> 2 NADP+ + 7-aminomethyl-7-deazaguanine  (cytosol)
   Genes: queF
   Rhea 13410, 13411; KEGG R07605; MetaNetX MNXR96521

179. Dihydroneopterin triphosphate pyrophosphatase (DNTPPA), EC 3.6.1.67
   2-Amino-4-hydroxy-6-(erythro-1,2,3-trihydroxypropyl)dihydropteridine triphosphate + H2O -> Dihydroneopterin monophosphate + H+ + Diphosphate  (cytosol)
   Genes: mutT or nudB
   Rhea 25302, 25305; KEGG R04638; MetaNetX MNXR97680

180. Dihydroneopterin monophosphate dephosphorylase (DNMPPA), EC 3.6.1.-
   Dihydroneopterin monophosphate + H2O -> Dihydroneopterin + Phosphate  (cytosol)
   Rhea 25308, 25309; KEGG R04621; MetaNetX MNXR126238

181. Dihydroneopterin aldolase reversible (DHNPA2r), EC 4.1.2.25
   Dihydroneopterin <-> 6-hydroxymethyl dihydropterin + Glycolaldehyde  (cytosol)
   Genes: folB
   Rhea 10541, 10540; KEGG R03504; MetaNetX MNXR125603

182. 6-hydroxymethyl-dihydropterin pyrophosphokinase (HPPK2), EC 2.7.6.3
   6-hydroxymethyl dihydropterin + ATP -> 6-hydroxymethyl-dihydropterin pyrophosphate + AMP + H+  (cytosol)
   Genes: folK
   Rhea 11413, 11412; KEGG R03503; MetaNetX MNXR100694

183. Dihydroneopterin epimerase (DHNPTE)
   Dihydroneopterin <-> Dihydromonapterin  (cytosol)
   Genes: folB
   MetaNetX MNXR138236

184. Dihydromonapterin reductase (DHMPTR)
   Dihydromonapterin + H+ + NADPH -> NADP+ + Tetrahydromonapterin  (cytosol)
   Genes: folM
   MetaNetX MNXR97405

185. Dihydroneopterin triphosphate 2'-epimerase (DHPTPE), EC 5.1.99.
   2-Amino-4-hydroxy-6-(erythro-1,2,3-trihydroxypropyl)dihydropteridine triphosphate <-> Dihydromonapterin-triphosphate  (cytosol)
   Genes: folX
   MetaNetX MNXR142300

186. GTP cyclohydrolase II (25drapp) (GTPCII2), EC 3.5.4.25
   GTP + 3 H2O -> 2,5-Diamino-6-(ribosylamino)-4-(3H)-pyrimidinone 5'-phosphate + Formate + 2 H+ + Diphosphate  (cytosol)
   Genes: ribA
   Rhea 23707, 23705; KEGG R00425; MetaNetX MNXR100455

187. Diaminohydroxyphosphoribosylaminopryrimidine deaminase (25drapp) (DHPPDA2), EC 3.5.4.26
   2,5-Diamino-6-(ribosylamino)-4-(3H)-pyrimidinone 5'-phosphate + H2O + H+ -> 5-Amino-6-(5'-phosphoribosylamino)uracil + Ammonium  (cytosol)
   Genes: ribD
   Rhea 21871, 21869; KEGG R03459; MetaNetX MNXR97435

188. 5-amino-6-(5-phosphoribosylamino)uracil reductase (APRAUR), EC 1.1.1.193
   5-Amino-6-(5'-phosphoribosylamino)uracil + H+ + NADPH -> 5-Amino-6-(5'-phosphoribitylamino)uracil + NADP+  (cytosol)
   Genes: ribD
   Rhea 17848, 17846; KEGG R03458; MetaNetX MNXR95898

189. Pyrimidine phosphatase (PMDPHT), EC 3.1.3.104, 3.1.3.-
   5-Amino-6-(5'-phosphoribitylamino)uracil + H2O -> 4-(1-D-Ribitylamino)-5-aminouracil + Phosphate  (cytosol)
   Rhea 25197, 25200; KEGG R07280; MetaNetX MNXR96145

190. GTP diphosphokinase (GTPDPK), EC 2.7.6.5
   ATP + GTP -> AMP + Guanosine 3'-diphosphate 5'-triphosphate + H+  (cytosol)
   Genes: relA
   Rhea 22091, 22089; KEGG R00429; MetaNetX MNXR100457

191. Guanosine 3'-diphosphate 5'-triphosphate 3'-diphosphatase (GDPTPDP), EC 3.1.7.2
   Guanosine 3'-diphosphate 5'-triphosphate + H2O -> GTP + Diphosphate  (cytosol)
   Genes: spoT
   Rhea 33058, 33057; MetaNetX MNXR100094

192. Guanosine-5'-triphosphate,3'-diphosphate diphosphatase (GTPDPDP), EC 3.6.1.40, 3.6.1.11
   Guanosine 3'-diphosphate 5'-triphosphate + H2O -> H+ + Phosphate + Guanosine 3',5'-bis(diphosphate)  (cytosol)
   Genes: gpp
   Rhea 13074, 13073; KEGG R03409; MetaNetX MNXR100099

193. Hydroxyethylthiazole kinase (HETZK), EC 2.7.1.50
   4-Methyl-5-(2-hydroxyethyl)-thiazole + ATP -> 4-Methyl-5-(2-phosphoethyl)-thiazole + ADP + H+  (cytosol)
   Genes: thiM
   Rhea 24213, 24215; KEGG R04448; MetaNetX MNXR100611

194. Isochorismate synthase (ICHORS_copy1), EC 5.4.4.2
   Chorismate <-> Isochorismate  (cytosol)
   Genes: menF
   Rhea 18986, 18985; KEGG R01717; MetaNetX MNXR100784

195. Isochorismatase (ICHORT), EC 3.3.2.1
   H2O + Isochorismate -> 2,3-Dihydro-2,3-dihydroxybenzoate + Pyruvate  (cytosol)
   Genes: entB
   Rhea 11112, 11115; KEGG R03037; MetaNetX MNXR100785

196. Isochorismate synthase (ICHORS_copy2), EC 5.4.4.2
   Chorismate -> Isochorismate  (cytosol)
   Genes: entC
   Rhea 18986, 18985; KEGG R01717; MetaNetX MNXR100784

197. Hydroxymethylpyrimidine kinase (ATP) (HMPK1), EC 2.7.1.49
   4-Amino-5-hydroxymethyl-2-methylpyrimidine + ATP -> 4-Amino-2-methyl-5-phosphomethylpyrimidine + ADP + H+  (cytosol)
   Genes: thiD or pdxK
   MetaNetX MNXR143164

198. Lipoate-ATP adenylate transferase (LIPATPT), EC 6.3.1.20, 2.7.7.63
   ATP + Lipoate -> Lipoyl-AMP + Diphosphate  (cytosol)
   Genes: lplA
   Rhea 12914, 12915; KEGG R07770; MetaNetX MNXR101081

199. Lipoyl-adenylate protein ligase (LIPAMPL)
   Lipoyl-AMP -> AMP + Lipoate (protein bound)  (cytosol)
   Genes: lplA
   MetaNetX MNXR101080

200. Lipoyl(octanoyl) transferase (LIPOCT)
   H+ + Octanoyl-ACP (n-C8:0ACP) -> Acyl carrier protein + Octanoate (protein bound)  (cytosol)
   Genes: lipB
   MetaNetX MNXR101089

201. Malonyl-CoA methyltransferase (MALCOAMT)
   S-Adenosyl-L-methionine + Malonyl CoA -> S-Adenosyl-L-homocysteine + Malonyl-CoA methyl ester  (cytosol)
   Genes: bioC
   Rhea 34900, 34899; MetaNetX MNXR101337

202. 3-Oxo-glutaryl-[ACP] methyl ester synthase (OGMEACPS)
   H+ + Malonyl-[acyl-carrier protein] + Malonyl-CoA methyl ester -> CO2 + CoA + 3-Oxo-glutaryl-[acyl-carrier protein] methyl ester  (cytosol)
   Genes: fabH
   MetaNetX MNXR102161

203. 3-Oxo-glutaryl-[ACP] methyl ester reductase (OGMEACPR)
   H+ + NADPH + 3-Oxo-glutaryl-[acyl-carrier protein] methyl ester -> 3-Hydroxyglutaryl-[acyl-carrier protein] methyl ester + NADP+  (cytosol)
   Genes: fabG
   MetaNetX MNXR102160

204. 3-Oxo-glutaryl-[ACP] methyl ester dehydratase (OGMEACPD), EC 4.2.1.59
   3-Hydroxyglutaryl-[acyl-carrier protein] methyl ester -> Enoylglutaryl-[acyl-carrier protein] methyl ester + H2O  (cytosol)
   Genes: fabZ
   KEGG R10117; MetaNetX MNXR102159

205. Enoylglutaryl-[ACP] methyl ester reductase (EGMEACPR), EC 1.3.1.10
   Enoylglutaryl-[acyl-carrier protein] methyl ester + H+ + NADPH -> Glutaryl-[acyl-carrier protein] methyl ester + NADP+  (cytosol)
   Genes: fabI
   KEGG R10118; MetaNetX MNXR97906

206. 3-Oxo-pimeloyl-[ACP] methyl ester synthase (OPMEACPS)
   Glutaryl-[acyl-carrier protein] methyl ester + H+ + Malonyl-[acyl-carrier protein] -> Acyl carrier protein + CO2 + 3-Oxo-pimeloyl-[acyl-carrier protein] methyl ester  (cytosol)
   Genes: fabB
   MetaNetX MNXR102208

207. 3-Oxo-pimeloyl-[ACP] methyl ester reductase (OPMEACPR)
   H+ + NADPH + 3-Oxo-pimeloyl-[acyl-carrier protein] methyl ester -> 3-Hydroxypimeloyl-[acyl-carrier protein] methyl ester + NADP+  (cytosol)
   Genes: fabG
   MetaNetX MNXR102207

208. 3-Oxo-pimeloyl-[ACP] methyl ester dehydratase (OPMEACPD), EC 4.2.1.59
   3-Hydroxypimeloyl-[acyl-carrier protein] methyl ester -> Enoylpimeloyl-[acyl-carrier protein] methyl ester + H2O  (cytosol)
   Genes: fabZ
   KEGG R10121; MetaNetX MNXR102206

209. Enoylpimeloyl-[ACP] methyl ester reductase (EPMEACPR), EC 1.3.1.10
   Enoylpimeloyl-[acyl-carrier protein] methyl ester + H+ + NADPH -> NADP+ + Pimeloyl-[acyl-carrier protein] methyl ester  (cytosol)
   Genes: fabI
   KEGG R10122; MetaNetX MNXR97945

210. Pimeloyl-[ACP] methyl ester esterase (PMEACPE), EC 3.1.1.85
   H2O + Pimeloyl-[acyl-carrier protein] methyl ester -> Methanol + Pimeloyl-[acyl-carrier protein]  (cytosol)
   Genes: bioH
   KEGG R09725; MetaNetX MNXR103041

211. 3-methyl-2-oxobutanoate hydroxymethyltransferase (MOHMT), EC 2.1.2.11
   3-Methyl-2-oxobutanoate + H2O + 5,10-Methylenetetrahydrofolate -> 2-Dehydropantoate + 5,6,7,8-Tetrahydrofolate  (cytosol)
   Genes: panB
   Rhea 11824, 11827; KEGG R01226; MetaNetX MNXR101702

212. 2-dehydropantoate 2-reductase (DPR), EC 1.1.1.169
   2-Dehydropantoate + H+ + NADPH -> NADP+ + (R)-Pantoate  (cytosol)
   Genes: panE or ilvC
   Rhea 16233, 16234; KEGG R02472; MetaNetX MNXR97779

213. NAD diphosphatase (NADDP), EC 3.6.1.22, 3.6.1.9
   H2O + NAD+ -> AMP + 2 H+ + NMN  (cytosol)
   Genes: nudC or ligA
   Rhea 11802, 11800; KEGG R00103; MetaNetX MNXR101861

214. Nicotinamide-nucleotide adenylyltransferase (NMNAT), EC 2.7.7.18, 2.7.7.1
   ATP + H+ + NMN -> NAD+ + Diphosphate  (cytosol)
   Genes: nadR or nadD
   Rhea 21361, 21362; KEGG R00137; MetaNetX MNXR95841

215. Nicotinamide-nucleotide amidase (NMNDA), EC 3.5.1.42
   H2O + NMN -> Ammonium + Nicotinate D-ribonucleotide  (cytosol)
   Rhea 12402, 12400; KEGG R02322; MetaNetX MNXR101969

216. NMN nucleosidase (NMNN), EC 3.2.2.14
   H2O + NMN -> H+ + Nicotinamide + Alpha-D-Ribose 5-phosphate  (cytosol)
   MetaNetX MNXR101971

217. Nicotinamidase (NNAM), EC 3.5.1.19
   H2O + Nicotinamide -> Nicotinate + Ammonium  (cytosol)
   Genes: pncA
   Rhea 14545, 14547; KEGG R01268; MetaNetX MNXR101977

218. NAD kinase (NADK), EC 2.7.1.23
   ATP + NAD+ -> ADP + H+ + NADP+  (cytosol)
   Genes: yfjB
   Rhea 18631, 18632; KEGG R00104; MetaNetX MNXR101882

219. NAD nucleosidase (NADN), EC 3.5.1.-, 3.2.2.5, 3.2.2.6
   H2O + NAD+ -> ADPribose + H+ + Nicotinamide  (cytosol)
   Rhea 16304, 16302; KEGG R00102; MetaNetX MNXR101888

220. NADP phosphatase (NADPPPS), EC 3.1.3.2, 3.1.3.-, 3.1.3.1
   H2O + NADP+ -> NAD+ + Phosphate  (cytosol)
   Rhea 28050, 28052; KEGG R00118; MetaNetX MNXR101798

221. NAD synthase (nh3) (NADS1), EC 6.3.5.1, 6.3.1.5
   ATP + Deamino-NAD+ + Ammonium -> AMP + H+ + NAD+ + Diphosphate  (cytosol)
   Genes: nadE
   Rhea 21188, 21190; KEGG R00189; MetaNetX MNXR101897

222. Octanoate non-lipoylated apo domain ligase (OCTNLL)
   ATP + H+ + Octanoate (n-C8:0) -> AMP + Octanoate (protein bound) + Diphosphate  (cytosol)
   Genes: lplA
   MetaNetX MNXR102155

223. Thiamine kinase (TMK), EC 2.7.1.89
   ATP + Thiamin -> ADP + H+ + Thiamin monophosphate  (cytosol)
   Genes: ycfN
   MetaNetX MNXR138875

224. Tyrosine lyase (TYRL), EC 4.1.99.19
   S-Adenosyl-L-methionine + NADPH + L-Tyrosine -> P-Cresol + 5'-Deoxyadenosine + Dehydroglycine + H+ + L-Methionine + NADP+  (cytosol)
   Genes: thiG
   Rhea 26361, 26363; MetaNetX MNXR104993

225. Biotin sulfoxide reductase (BSORy), EC 1.-.-.-
   D-biotin d-sulfoxide + H+ + NADPH -> Biotin + H2O + NADP+  (cytosol)
   Genes: bisC
   Rhea 30538, 30537; KEGG R10127; MetaNetX MNXR96326

226. Biotin sulfoxide reductase (BSORx)
   D-biotin d-sulfoxide + H+ + NADH -> Biotin + H2O + NAD+  (cytosol)
   Genes: bisC
   Rhea 30534, 30532; MetaNetX MNXR96325

227. Nmn hydrolysis (NMNR), EC 3.1.3.5, 3.1.3.-
   H2O + NMN -> Phosphate + N Ribosylnicotinamide  (extracellular space)
   Genes: ygcM
   Rhea 30816, 30818; KEGG R02323; MetaNetX MNXR101970

228. Ribosylnicotinamide kinase (RNMK), EC 2.7.1.22
   ATP + N Ribosylnicotinamide -> ADP + H+ + NMN  (cytosol)
   Genes: nadR
   Rhea 14018, 14017; KEGG R02324; MetaNetX MNXR104069